E3 ubiquitin ligase: RNF34 (ring finger protein 34)
Species: Homo sapiens
Database: UbiBrowser, known E3 ligase substrates
Description: E3 family: RING

Substrates (6):
- PPARGC1A (PPARG coactivator 1 alpha): PMID 22064484
- TP53 (tumor protein p53): CARPs physically interact with and ubiquitinate p53, targeting it for degradation in the absence of MDM2. Unlike MDM2 or other E3 ligases known to target p53, CARP1 and CARP2 appear to target phosphorylated p53 for ubiquitination and degradation.; PMID 17121812
- RIPK1 (receptor interacting serine/threonine kinase 1): PMID 22199232
- CASP8 (caspase 8): PMID 15069192
- CASP10 (caspase 10): PMID 15069192
- NOD1 (nucleotide binding oligomerization domain containing 1): CONCLUSION: These findings confirm that RNF34 is a negative regulator of the NOD1 pathway through direct interaction and ubiquitination of NOD1, and suggest a novel regulatory mechanism of NOD1.; PMID 25012219
